A compound

Properties:
- Formula: C20H30O2
- Exact mass: 302.2246
- Mol weight: 302.45

Reactions:
- (5Z,8Z,11Z,14Z,17Z)-Icosapentaenoic acid <=> this compound (R06502, EC 5.3.3.13)

Pathways:
- Inflammatory mediator regulation of TRP channels (map04750)

Classification:
- Lipids > FA  Fatty acyls > FA01 Fatty Acids and Conjugates > FA0103 Unsaturated fatty acids > Polyunsaturated fatty acids

The compound described above: (5Z,7E,9E,14Z,17Z)-Icosapentaenoate
KEGG compound C12083
Also called: (5Z,7E,9E,14Z,17Z)-Eicosapentaenoic acid; (5Z,7E,9E,14Z,17Z)-Eicosapentaenoate; 5Z,7E,9E,14Z,17Z-Eicosapentaenoic acid; (5Z,7E,9E,14Z,17Z)-Icosa-5,7,9,14,17-pentaenoic acid

Cross-references:
- PubChem: 14234
- LIPIDMAPS: LMFA01030760
- KNApSAcK: C00000438
- J-GLOBAL: J606.986J
